# Matrix metalloproteinase-27 (gene MMP27, UniProt Q9H306, HMDBP07812, locus 11q24); also called MMP-27

Organism: Homo sapiens
EC: 3.4.24.-
Location: Secreted; extracellular space; extracellular matrix
General function: Involved in metalloendopeptidase activity
Specific function: Matrix metalloproteinases degrade protein components of the extracellular matrix such as fibronectin, laminin, gelatins and/or collagens
Domains: Hemopexin (PF00045), Peptidase_M10 (PF00413), PG_binding_1 (PF01471)

## Associated metabolites
Calcium; Marimastat (PMID 10852638, 10669951)

## Gene Ontology
Component: extracellular matrix; extracellular region part
Function: metalloendopeptidase activity; endopeptidase activity; metallopeptidase activity; peptidase activity, acting on l-amino acid peptides; peptidase activity; ion binding; calcium ion binding; zinc ion binding; transition metal ion binding; hydrolase activity; catalytic activity; binding; metal ion binding; cation binding
Process: macromolecule metabolic process; metabolic process; protein metabolic process; proteolysis

## References
PMID 16554811, PMID 12975309, PMID 14506071